ModelSEED biochemistry: compounds

Helminthosporoside A (cpd06573): formula C39H64O22, charge 0, mass 884.0; SMILES C=C(CO[C@@H]1O[C@@H]([C@@H](CO)O[C@@H]2O[C@@H]([C@H](O)CO)[C@H](O)[C@H]2O)[C@H](O)[C@H]1O)C1CC[C@]2(C)C[C@H](O[C@@H]3O[C@@H]([C@@H](CO)O[C@@H]4O[C@@H]([C@H](O)CO)[C@H](O)[C@H]4O)[C@H](O)[C@H]3O)CC(C)=C2C1; InChIKey USAJESQTSDBMKW-QQCQSHJHSA-N; KEGG C09679; MetaCyc CPD-17915
Hernandulcin (cpd06575): formula C15H24O2, charge 0, mass 236.0; SMILES CC(C)=CCCC(C)(O)[C@@H]1CC=C(C)CC1=O; InChIKey XQKADAFSOVIBOB-HIFRSBDPSA-N; KEGG C09681
Himachalol (cpd06576): formula C15H26O, charge 0, mass 222.0; SMILES CC1=C[C@H]2[C@@H](CC1)[C@](C)(O)CCCC2(C)C; InChIKey BBAMLNIPVMLTSQ-VNHYZAJKSA-N; KEGG C09682
Hirsutic acid C (cpd06577): formula C15H19O4, charge -1, mass 263.0; SMILES C=C1[C@@H](O)[C@H]2O[C@]23C[C@H]2C[C@](C)(C(=O)[O-])C[C@H]2[C@]13C; InChIKey IZLOHISHEUGGDJ-BLYYJXBTSA-M; KEGG C09683
10beta-Hydroxy-6beta-isobutyrylfuranoeremophilane (cpd06579): formula C19H28O4, charge 0, mass 320.0; SMILES Cc1coc2c1[C@@H](OC(=O)C(C)C)[C@]1(C)[C@@H](C)CCC[C@]1(O)C2; InChIKey WWBNAQLGGJMUOJ-BIGGFVEDSA-N; KEGG C09685
Hydroxyisopatchoulenone (cpd06580): formula C15H22O2, charge 0, mass 234.0; SMILES C=C(C)[C@@H]1CC[C@H](C)[C@H]2CC(=O)C(C)=C2[C@@H]1O; InChIKey MCNAURNYDFSEML-APAOZMKASA-N; KEGG C09686
Illudin M (cpd06581): formula C15H20O3, charge 0, mass 248.0; SMILES CC1=C2C(=CC(C)(C)[C@@H]2O)C(=O)[C@](C)(O)C12CC2; InChIKey QVMDIQLUNODCTG-OCCSQVGLSA-N; KEGG C09687; MetaCyc CPD-20144
Illudin S (cpd06582): formula C15H20O4, charge 0, mass 264.0; SMILES CC1=C2C(=C[C@@](C)(CO)[C@@H]2O)C(=O)[C@](C)(O)C12CC2; InChIKey DDLLIYKVDWPHJI-RDBSUJKOSA-N; KEGG C09688; MetaCyc CPD-20145
(+)-Ngaione (cpd06583): formula C15H22O3, charge 0, mass 250.0; SMILES CC(C)CC(=O)C[C@]1(C)CC[C@H](c2ccoc2)O1; InChIKey WOFDWNOSFDVCDF-CABCVRRESA-N; synonyms Ipomeamarone; Ipomoeamarone; KEGG C09689
alpha-Irone (cpd06584): formula C14H22O, charge 0, mass 206.0; SMILES CC(=O)/C=C/[C@H]1C(C)=CC[C@@H](C)C1(C)C; InChIKey JZQOJFLIJNRDHK-UZPJXDOOSA-N; synonyms (+)-cis-alpha-Irone; KEGG C09690
Isocaryophyllene (cpd06585): formula C15H24, charge 0, mass 204.0; SMILES C=C1CC/C=C(/C)CC[C@@H]2[C@@H]1CC2(C)C; InChIKey NPNUFJAVOOONJE-FLFDDASRSA-N; KEGG C09691
Isovelleral (cpd06586): formula C15H20O2, charge 0, mass 232.0; SMILES CC1(C)C[C@H]2C=C(C=O)[C@]3(C=O)C[C@]3(C)[C@H]2C1; InChIKey PJAAESPGJOSQGZ-DZGBDDFRSA-N; KEGG C09692
Juvabione (cpd06587): formula C16H26O3, charge 0, mass 266.0; SMILES COC(=O)C1=CC[C@H]([C@H](C)CC(=O)CC(C)C)CC1; InChIKey IIWNDLDEVPJIBT-OLZOCXBDSA-N; KEGG C09693; MetaCyc CPD-8837
Lacinilene C 7-methyl ether (cpd06589): formula C16H20O3, charge 0, mass 260.0; SMILES COc1cc2c(cc1C)C(=C(C)C)CC(=O)[C@]2(C)O; InChIKey HBYBJTHYLCCGTJ-MRXNPFEDSA-N; KEGG C09695
Lactaroviolin (cpd06590): formula C15H14O, charge 0, mass 210.0; SMILES C=C(C)c1ccc(C)c2ccc(C=O)c-2c1; InChIKey PUEUPUYRYIOTKZ-UHFFFAOYSA-N; KEGG C09696
Laserpitin (cpd06591): formula C25H38O7, charge 0, mass 450.0; SMILES C/C=C(/C)C(=O)O[C@H]1C[C@@](C)(O)C(=O)[C@@H](OC(=O)/C(C)=C\C)[C@@]2(C)CC[C@@](O)(C(C)C)[C@H]12; InChIKey LYTPVRMVQVQYGM-NVWKHIKUSA-N; KEGG C09697
Ledol (cpd06592): formula C15H26O, charge 0, mass 222.0; SMILES C[C@@H]1CC[C@H]2[C@@H]1[C@H]1[C@@H](CC[C@@]2(C)O)C1(C)C; InChIKey AYXPYQRXGNDJFU-AOWZIMASSA-N; KEGG C09698; MetaCyc CPD-20253
Longifolene (cpd06593): formula C15H24, charge 0, mass 204.0; SMILES C=C1C2CCC3C2C(C)(C)CCCC13C; InChIKey PDSNLYSELAIEBU-UHFFFAOYSA-N; synonyms 4,8,8-trimethyl-9-methylidenedecahydro-1,4-methanoazulene; KEGG C09699; MetaCyc CPD-8701; ChEBI 6530; reaction: Farnesyldiphosphate <=> PPi + Longifolene (rxn12183)
Marasmic acid (cpd06595): formula C15H18O4, charge 0, mass 262.0; SMILES CC1(C)C[C@H]2C=C(C=O)[C@]34C[C@]3(C(=O)OC4O)[C@H]2C1; InChIKey BIUVCPLWWOLECJ-LIHVSQBMSA-N; KEGG C09701
Mukaadial (cpd06596): formula C15H22O4, charge 0, mass 266.0; SMILES CC1(C)CCC[C@@]2(C)[C@H]1[C@@H](O)C=C(C=O)[C@]2(O)C=O; InChIKey AMHCJQBKGMEAAJ-NZBPQXDJSA-N; KEGG C09702
Patchouli alcohol (cpd06598): formula C15H26O, charge 0, mass 222.0; SMILES C[C@H]1CCC2(O)C(C)(C)C3CC[C@@]2(C)C1C3; InChIKey GGHMUJBZYLPWFD-DUNKBJDJSA-N; synonyms (-)-patchoulol; KEGG C09705; MetaCyc CPD-11399; reaction: H2O + Farnesyldiphosphate <=> PPi + Patchouli alcohol (rxn20955)
Petasin (cpd06599): formula C20H28O3, charge 0, mass 316.0; SMILES C=C(C)[C@@H]1C[C@@]2(C)C(=CC1=O)CC[C@@H](OC(=O)/C(C)=C\C)[C@@H]2C; InChIKey ISTBXSFGFOYLTM-NZEDGPFZSA-N; KEGG C09706
Phomenone (cpd06601): formula C15H20O4, charge 0, mass 264.0; SMILES C=C(CO)[C@@]12O[C@@H]1[C@@]1(C)C(=CC2=O)CC[C@@H](O)[C@@H]1C; InChIKey WKZMDQXEUJZALS-OANMRLRGSA-N; KEGG C09708
Phytuberin (cpd06602): formula C17H26O4, charge 0, mass 294.0; SMILES CC(=O)OC(C)(C)[C@@H]1CC[C@@]2(C)CO[C@]3(C)C=CO[C@]23C1; InChIKey YARAJYKHRCCDLG-XLNGHYISSA-N; KEGG C09709
Pinguisone (cpd06603): formula C15H20O2, charge 0, mass 232.0; SMILES C[C@@H]1CC(=O)[C@@]2(C)[C@H](C)c3ccoc3C[C@@]12C; InChIKey LJFIDWTVIFBAAF-ZMRCNFHJSA-N; KEGG C09710
Piperdial (cpd06604): formula C15H22O3, charge 0, mass 250.0; SMILES C[C@H]1C=C(C=O)[C@H](C=O)[C@@H](O)[C@@H]2CC(C)(C)C[C@@H]21; InChIKey XXMVNOYKYOCDTD-OMRNGCIESA-N; KEGG C09711
Polygodial (cpd06605): formula C15H22O2, charge 0, mass 234.0; SMILES CC1(C)CCC[C@]2(C)[C@@H](C=O)C(C=O)=CC[C@@H]12; InChIKey AZJUJOFIHHNCSV-KCQAQPDRSA-N; KEGG C09712
Rhipocephalin (cpd06606): formula C21H28O6, charge 0, mass 376.0; SMILES CC(=O)O/C=C(/C=C/OC(C)=O)C(C/C=C(C)/C=C/C=C(C)C)OC(C)=O; InChIKey BQBCCTYBKVNOPS-ZRRPUCMRSA-N; KEGG C09714
Rishitin (cpd06607): formula C14H22O2, charge 0, mass 222.0; SMILES C=C(C)[C@@H]1CCC2=C(C1)[C@H](C)[C@@H](O)[C@H](O)C2; InChIKey XSCYYIVXGBKTOC-GZZJDILISA-N; KEGG C09715; MetaCyc CPD-4745; reaction: Rishitin => 3-hydroxylubimin (rxn24019)
Roridin A (cpd06608): formula C29H40O9, charge 0, mass 532.0; SMILES CC1=C[C@H]2O[C@@H]3C[C@H]4OC(=O)/C=C\C=C\[C@H]([C@@H](C)O)OCC[C@@H](C)[C@H](O)C(=O)OC[C@@]2(CC1)[C@]4(C)[C@@]31CO1; InChIKey NSFWWJIQIKBZMJ-YKNYLIOZSA-N; KEGG C09716
Rugosal (cpd06609): formula C15H22O4, charge 0, mass 266.0; SMILES CC(C)[C@H]1CC[C@]2(C)C[C@@H]3OO[C@]12[C@@H](O)C=C3C=O; InChIKey NTVXLOKDTRVPSZ-WQGXVZNYSA-N; synonyms Rugosal A; KEGG C09717
alpha-Santalol (cpd06611): formula C15H24O, charge 0, mass 220.0; SMILES C/C(=C/CCC1(C)C2CC3C(C2)C31C)CO; InChIKey PDEQKAVEYSOLJX-YHYXMXQVSA-N; synonyms (+)-alpha-santalol; (Z)-alpha-santalol; (cis)-alpha-santalol; D-alpha-santalol; KEGG C09719; MetaCyc CPD-13496; reaction: NADPH + O2 + H+ + (+)-alpha-Santalene => H2O + NADP + alpha-Santalol (rxn22970)
beta-Santalol (cpd06612): formula C15H24O, charge 0, mass 220.0; SMILES C=C1[C@@H]2CC[C@@H](C2)[C@@]1(C)CC/C=C(/C)CO; InChIKey OJYKYCDSGQGTRJ-GQYWAMEOSA-N; KEGG C09720; MetaCyc CPD-13497
Sclerosporin (cpd06613): formula C15H21O2, charge -1, mass 233.0; SMILES CC1=C[C@@H]2[C@@H](C(C)C)CC=C(C(=O)[O-])[C@@H]2CC1; InChIKey WMNZIVZTRJKKHL-MBNYWOFBSA-M; KEGG C09721
Seiricardine A (cpd06614): formula C15H26O2, charge 0, mass 238.0; SMILES C=C(C)[C@H]1[C@H]2CC[C@](C)(O)[C@H](C)[C@]2(C)C[C@@H]1O; InChIKey CGKHVNUMMHTZJY-UMBPPFEGSA-N; KEGG C09722
beta-Selinene (cpd06615): formula C15H24, charge 0, mass 204.0; SMILES C=C(C)[C@@H]1CC[C@@]2(C)CCCC(=C)[C@@H]2C1; InChIKey YOVSPTNQHMDJAG-QLFBSQMISA-N; synonyms (+)-beta-selinene; (4aR,7R,8aS)-4a-methyl-1-methylidene-7-(prop-1-en-2-yl)decahydronaphthalene; (4aR,7R,8aS)-7-isopropenyl-4a-methyl-1-methylenedecahydronaphthalene; [4aR-(4aalpha,7alpha,8abeta)]-decahydro-4a-methyl-1-methylene-7-(1-methylethenyl)-naphthalene; beta-eudesmene; eudesma-4(14),11-diene; KEGG C09723; MetaCyc CPD-11504; ChEBI 10443; reaction: Farnesyldiphosphate => PPi + beta-Selinene (rxn12187)
Senegalensin (cpd06616): formula C25H28O5, charge 0, mass 407.0; SMILES CC(C)=CCc1c(O)c(CC=C(C)C)c2c(c1O)C(=O)C[C@@H](c1ccc(O)cc1)O2; InChIKey HCNLDGTUMBOHKT-NRFANRHFSA-N; synonyms 6,8-Diprenylnaringenin; Lonchocarpol A; KEGG C09724
Shiromodiol diacetate (cpd06617): formula C19H30O5, charge 0, mass 338.0; SMILES CC(=O)O[C@@H]1[C@H](C(C)C)[C@@H](OC(C)=O)C/C(C)=C/CC[C@]2(C)O[C@@H]12; InChIKey DRGFRBPYLMWXJS-RUQCQGRMSA-N; KEGG C09725
Dracorubin (cpd06618): formula C32H24O5, charge 0, mass 488.0; SMILES COc1cc2oc3c(C)c(=O)cc4oc(-c5ccccc5)cc(c2c2c1CC[C@@H](c1ccccc1)O2)c43; InChIKey FWKBXSPDFCAHFN-DEOSSOPVSA-N; KEGG C09726
ent-Epicatechin (cpd06620): formula C15H14O6, charge 0, mass 290.0; SMILES Oc1cc(O)c2c(c1)O[C@@H](c1ccc(O)c(O)c1)[C@@H](O)C2; InChIKey PFTAWBLQPZVEMU-ZFWWWQNUSA-N; synonyms (+)-Epicatechin; (+)-epicatechin; (2S,3S)-epicatechin; KEGG C09728; MetaCyc CPD-19100; reaction: 2 NADP + ent-Epicatechin <=> 2 NADPH + 3 H+ + IdB 1027 (rxn42897)
alpha-Sinensal (cpd06621): formula C15H22O, charge 0, mass 218.0; SMILES C=C/C(C)=C/C/C=C(\C)CC/C=C(\C)C=O; InChIKey PFSTYGCNVAVZBK-JQGMZEBDSA-N; KEGG C09729
beta-Sinensal (cpd06622): formula C15H22O, charge 0, mass 218.0; SMILES C=CC(=C)CC/C=C(\C)CC/C=C(\C)C=O; InChIKey NOPLRNXKHZRXHT-YFVJMOTDSA-N; synonyms 2,6-Dimethyl-10-methylene-2,6,11-dodecatrienal; KEGG C09730
Eriocitrin (cpd06624): formula C27H32O15, charge 0, mass 596.0; SMILES C[C@@H]1O[C@@H](OC[C@H]2O[C@@H](Oc3cc(O)c4c(c3)O[C@H](c3ccc(O)c(O)c3)CC4=O)[C@H](O)[C@@H](O)[C@@H]2O)[C@H](O)[C@H](O)[C@H]1O; InChIKey OMQADRGFMLGFJF-MNPJBKLOSA-N; synonyms Eriodictyol 7-O-rutinoside; KEGG C09732
Sirenin (cpd06625): formula C15H24O2, charge 0, mass 236.0; SMILES C/C(=C\CC[C@@]1(C)[C@@H]2C=C(CO)CC[C@@H]21)CO; InChIKey BOEUJLMNWCJKHN-KSMMAEIZSA-N; KEGG C09733
Farrerol (cpd06626): formula C17H16O5, charge 0, mass 300.0; SMILES Cc1c(O)c(C)c2c(c1O)C(=O)C[C@@H](c1ccc(O)cc1)O2; InChIKey DYHOLQACRGJEHX-ZDUSSCGKSA-N; KEGG C09734
Fisetinidol (cpd06627): formula C15H14O5, charge 0, mass 274.0; SMILES Oc1ccc2c(c1)O[C@H](c1ccc(O)c(O)c1)[C@@H](O)C2; InChIKey VFZYLYJWCROVLO-DZGCQCFKSA-N; synonyms 3,7,3',4'-Tetrahydroxyflavan; KEGG C09735
T-2 Toxin (cpd06630): formula C24H34O9, charge 0, mass 466.0; SMILES CC(=O)OC[C@]12C[C@H](OC(=O)CC(C)C)C(C)=C[C@H]1O[C@@H]1[C@H](O)[C@@H](OC(C)=O)[C@]2(C)[C@@]12CO2; InChIKey BXFOFFBJRFZBQZ-FHAHJZMBSA-N; KEGG C09738
Tetradymol (cpd06631): formula C15H22O2, charge 0, mass 234.0; SMILES Cc1coc2c1C[C@]1(C)[C@@H](C)CCC[C@]1(O)C2; InChIKey YGPYHQDJFQOKLN-GLQYFDAESA-N; KEGG C09739
Thujopsene (cpd06632): formula C15H24, charge 0, mass 204.0; SMILES CC1=CC[C@]2(C)CCCC(C)(C)[C@@]23C[C@@H]13; InChIKey WXQGPFZDVCRBME-QEJZJMRPSA-N; synonyms (-)-Thujopsene; KEGG C09740
Trichodermin (cpd06633): formula C17H24O4, charge 0, mass 292.0; SMILES CC(=O)O[C@@H]1C[C@H]2O[C@@H]3C=C(C)CC[C@]3(C)[C@]1(C)[C@@]21CO1; InChIKey HNEGCRMUYSKRRR-NWHWRWDZSA-N; KEGG C09741
Trichothecin (cpd06634): formula C19H24O5, charge 0, mass 332.0; SMILES C/C=C\C(=O)O[C@@H]1C[C@H]2O[C@@H]3C=C(C)C(=O)C[C@]3(C)[C@]1(C)[C@@]21CO1; InChIKey LJWZOKOFCBPNAG-SMRSBHFRSA-N; KEGG C09742
Valerenic acid (cpd06635): formula C15H21O2, charge -1, mass 233.0; SMILES CC1=C2[C@H](/C=C(\C)C(=O)[O-])CC[C@@H](C)[C@H]2CC1; InChIKey FEBNTWHYQKGEIQ-SUKRRCERSA-M; synonyms valerenate; KEGG C09743; MetaCyc CPD-14802
alpha-Vetivone (cpd06636): formula C15H22O, charge 0, mass 218.0; SMILES CC(C)=C1CC=C2CC(=O)C[C@@H](C)[C@]2(C)C1; InChIKey YAQCBDMRAJPPAP-ABAIWWIYSA-N; KEGG C09744
beta-Vetivone (cpd06637): formula C15H22O, charge 0, mass 218.0; SMILES CC1=CC(=O)C[C@@H](C)[C@]12CCC(=C(C)C)C2; InChIKey ISLOGSAEQNKPGG-DOMZBBRYSA-N; KEGG C09745
Verrucarin A (cpd06638): formula C27H34O9, charge 0, mass 502.0; SMILES CC1=C[C@H]2O[C@@H]3C[C@H]4OC(=O)/C=C\C=C\C(=O)OCC[C@@H](C)[C@H](O)C(=O)OC[C@@]2(CC1)[C@]4(C)[C@]31CO1; InChIKey NLUGUZJQJYVUHS-IDXDZYHTSA-N; synonyms Muconomycin A; KEGG C09746
Vomitoxin (cpd06639): formula C15H20O6, charge 0, mass 296.0; SMILES CC1=C[C@H]2O[C@@H]3[C@H](O)C[C@](C)([C@@]2(CO)[C@H](O)C1=O)[C@@]31CO1; InChIKey LINOMUASTDIRTM-LZTLOYDTSA-N; synonyms DON; Deoxynivalenol; KEGG C09747
Warburganal (cpd06640): formula C15H22O3, charge 0, mass 250.0; SMILES CC1(C)CCC[C@@]2(C)[C@H]1CC=C(C=O)[C@]2(O)C=O; InChIKey QGMWDUUHVVLHNP-AEGPPILISA-N; KEGG C09748